Relations of Homo sapiens THEMIS2 in Comparative Toxicogenomics Database, through Pathway Commons
Pathway Commons computed the links between genes from records about chemicals. Many just mean that two genes share a chemical or a treatment in the cited papers.

THEMIS2 has its expression controlled by CEBPA [PMID 32623605]; NOG [PMID 27188386].
THEMIS2 is affected by FR900359 [PMID 37730182]; Vincristine [PMID 23649840]; acrolein [PMID 32699268]; aflatoxin B1 [PMID 30157460]; aldehyde [PMID 25014914]; all-trans-retinoic acid [PMID 15498508, 33167477]; alpha-pinene [PMID 32699268]; amphotericin B [PMID 28534445]; aristolochic acid A [PMID 33212167]; avobenzone [PMID 31016361]; benzo[a]pyrene [PMID 27901495]; benzo[e]pyrene [PMID 30157460]; birabresib [PMID 35486664]; butanal [PMID 26079696]; copper(II) sulfate [PMID 19549813]; crocidolite asbestos [PMID 25351596]; dorsomorphin [PMID 27188386]; doxorubicin [PMID 29803840]; entinostat [PMID 26272509, 27188386]; methapyrilene [PMID 30157460]; nickel atom [PMID 25583101]; ozone [PMID 32699268, 35430440]; pentanal [PMID 26079696]; polychlorobiphenyl [PMID 21334430]; propanal [PMID 26079696].
THEMIS2 is affected by quercetin [PMID 19207037]; silicon dioxide [PMID 22300531, 25351596]; sulforaphane [PMID 26833863]; tamibarotene [PMID 15498508]; thimerosal [PMID 27188386]; trichostatin A [PMID 28542535]; urethane [PMID 28818685]; valproic acid [PMID 19101580, 23179753, 25979313, 32623605]; volatile organic compound [PMID 32699268].